MNXR185177: reaction in the MetaNetX namespace

Reaction: an (E)-omega-(methylsulfanyl)alkanal oxime (MNXM163307) + Reduced flavin (MNXM728242) + O2 (MNXM735438) = Flavin (MNXM729101) + CPD-19473 (MNXM744181) + H2O (WATER)
Not balanced or not checked.

The same reaction in each source database:
- ModelSEED rxn43477: O2 + Reduced flavin + CPD-19472 = H2O + 2 H+ + Flavin + CPD-19473
